Organism: Homo sapiens

Complexes listed under this subunit:
- [this subunit] x2 [PDB; PDB:4j5r, PDB:4j5s]

Subunit: OARD1